A logical model


Species
- TCR complex: symbol TCR; levels 0-1; fixed. Reviews: Davis, Trends In Immunology, 2011 (doi:10.1016/j.it.2010.11.003): Lck is constitutively active, and it is recruited to TCR complex upon stimulation.  apers: Herndon, Journal of Immunology, 2001 (doi:10.4049/jimmunol.166.9.5654): LAT-SLP-76 regulate NFkB activation in response to TCR/CD28. - In Jurkat cell line.
- CD28: levels 0-1; fixed. HGNC:1653  Reviews: Schulze-Luehrmann, Immunity, 2006 (doi:10.1016/j.immuni.2006.10.010): TCR signaling to NFkB.  Miller, Immunological Research, 2009 (doi:10.1007/s12026-009-8097-6): Review on CD28. It mediates PKCtheta recruitment to the immunological synapse.  Riha, Self/nonself, 2010 (doi:10.4161/self.1.3.12968): CD28 co-signaling.  Isakov, Frontiers In Immunology, 2012 (doi:10.3389/fimmu.2012.00273): Signals from CD28 to PKC theta.  Chen, Nature Reviews. Immunology, 2013 (doi:10.1038/nri3405): Co-signaling receptors.  Papers: Salojin, Journal of Immunology, 1999 (PMID: 10395678): TCR and
- CD4: levels 0-1. HGNC:1678  Papers: Holdorf, Nature Immunology, 2002 (10.1038/ni761): CD4 and CD28 recruit an stabilize Lck at the immunological synapse. - In Jurkat T cells, DO11.10 T cells and 3.L2 T cells.  Li, Nature Immunology, 2004 (10.1038/ni1095): CD4 accumulates Lck at the Immunological Synapse. - In transfected (Lck-GFP) 5C.C7 T cell blasts.
- PTPRC: symbol CD45; levels 0-1. HGNC:9666  Schoenborn, Scien Signaling, 2011 (10.1126/scisignal.2001893): LCK regulation by CD45 and CSK. In Jurkat T cell line E6-1, JCaM1, J45, P116 and J14 T cell lines.
- CD6: levels 0-1. HGNC:1691  Papers: Hassan, European Journal of Immunology, 2004 (doi:10.1002/eji.200424856): CD6 in T cell activation.  Hassan, Journal of Cellular Biology, 2006 (doi:10.1128/MCB.00688-06): CD6 costimulation requires SLP-76. - In Jurkat and Human primary T cells.  Roncagalli, Nature Immunology, 2014 (doi:10.1038/ni.2843): Proteomics of ZAP70. - In murine primary CD4 T cells.  Breuning, Molecular and Cellular Biology, 2017, (doi: 10.1128/MCB.00071-17): CD6-GADS-SLP76. - In human primary CD4 T cells and Jurkat T cell line.
- TCR with phosphorylated ITAMs: symbol TCRp; levels 0-1. Reviews: Kane, Current Opinion in Immunology (doi:10.1016/S0952-7915(00)00083-2): TCR signaling review.  Huang, Journal Of Biological Chemistry, 2004 (doi:10.1074/jbc.R400012200): Review on TCR signaling.  Smith-Garvin, Annual Review of Immunology, 2009 (doi:10.1146/annurev.immunol.021908.132706): TCR signaling and activation.  Papers: Salojin, Journal of Immunology, 1999 (PMID: 10395678): TCR and CD28 are coupled through Zap70 to the activation of Vav-Rac1-p38 pathway.  - In Lck-negative JCaM1.6 cells, the human Jurkat cell line E6.1, P116 ZAP-70-deficient cell line (a  variant of the Jurkat
- CD28 with phosphorylated ITAMs: symbol CD28p; levels 0-1. Reviews: Schulze-Luehrmann, Immunity, 2006 (doi:10.1016/j.immuni.2006.10.010): TCR signaling to NFkB.  Miller, Immunological Research, 2009 (doi:10.1007/s12026-009-8097-6): Review on CD28. It mediates PKCtheta recruitment to the immunological synapse.  Riha, Self/nonself, 2010 (doi:10.4161/self.1.3.12968): CD28 co-signaling.  Isakov, Frontiers In Immunology, 2012 (doi:10.3389/fimmu.2012.00273): Signals from CD28 to PKC theta.  Chen, Nature Reviews. Immunology, 2013 (doi:10.1038/nri3405): Co-signaling receptors.  Papers: Kim, Journal of Biological Chemistry, 1998 (doi:10.1074/jbc.273.1.296): Gr
- Tp120: symbol CD6p; levels 0-1. HGNC:1691  Papers: Hassan, European Journal of Immunology, 2004 (doi:10.1002/eji.200424856): CD6 in T cell activation.  Hassan, Journal of Cellular Biology, 2006 (doi:10.1128/MCB.00688-06): CD6 costimulation requires SLP-76. - In Jurkat and Human primary T cells.  Roncagalli, Nature Immunology, 2014 (doi:10.1038/ni.2843): Proteomics of ZAP70. - In murine primary CD4 T cells.  Breuning, Molecular and Cellular Biology, 2017, (doi: 10.1128/MCB.00071-17): CD6-GADS-SLP76. - In human primary CD4 T cells and Jurkat T cell line.
- LCK reservoir: symbol LCKr; levels 0-1. HGNC:6524  Reviews: Huang, Journal Of Biological Chemistry, 2004 (10.1074/jbc.R400012200): T Cell eceptor complexes.  Salmond, Immunological Reviews, 2009 (10.1111/j.1600-065X.2008.00745.x): LCK and FYN function in TCR signaling to activate T Cells.  Davis, Trends In Immunology, 2011 (doi:10.1016/j.it.2010.11.003): Lck is constitutively active, and it is recruited to TCR complex upon stimulation.  Palacios, Oncogene, 2004 (doi:10.1038/sj.onc.1208074): Fyn and Lck regulation and functions.  Papers: Schoenborn, ScienSignaling, 2011 (10.1126/scisignal.2001893): LCK regulation by CD45 and CSK. - I
- LCK: levels 0-1. HGNC:6524  Reviews: Kane, Current Opinion in Immunology, 2000 (doi:10.1016/S0952-7915(00)00083-2): TCR signaling review.  Huang, Journal Of Biological Chemistry, 2004 (doi:10.1074/jbc.R400012200): T Cell eceptor complexes.  Salmond, Immunological Reviews, 2009 (doi:10.1111/j.1600-065X.2008.00745.x): LCK and FYN function in TCR signaling to activate T Cells.  Smith-Garvin, Annual Review of Immunology, 2009 (doi:10.1146/annurev.immunol.021908.132706): TCR signaling and activation.  Wang, Cold Spring Harbor Perspectives in Biology, 2010 (10.1101/cshperspect.a002279): ZAP70 structure and functions
- FYN: levels 0-1. HGNC:4037  Reviews: Palacios, Oncogene, 2004 (doi:10.1038/sj.onc.1208074): Fyn and Lck regulation and functions.  Solheim, The Journal of Biological Chemistry, 2008 (doi:10.1074/jbc.M705215200): PAG is phosphorylated by FYN which recruits CSK to the Immunological synapse.  Smith-Garvin, Annual Review of Immunology, 2009 (doi:10.1146/annurev.immunol.021908.132706): TCR signaling and activation.  Salmond, Immunological Reviews, 2009 (doi:10.1111/j.1600-065X.2008.00745.x): LCK and FYN function in TCR signaling to activate T Cells.  Brownlie, Nature Reviews. Immunology, 2013 (doi:10.1038/nri3403):
- c-FOS: symbol FOS; levels 0-1. HGNC=3796  Reviews: Macián, Oncogene, 2001 (doi:10.1038/sj.onc.1204386): NFAT and AP-1 activation.  Smith-Garvin, Annual Review of Immunology, 2009 (doi:10.1146/annurev.immunol.021908.132706): TCR signaling and activation.   Meng, Protein and Cell, 2011 (doi:10.1007/s13238-011-1113-3):Review of cJun.  Papers:  Appleman, Journal of Immunology, 2002, (doi:10.4049/jimmunol.168.6.2729): CD28 and TCR signals mediate PI3K activation and Cell Cycle progression. - In human primary T cells.  Charvet, The Journal of Biological Chemistry, 2002 (doi:10.1074/jbc.M111627200): VAV1 and VAV2 mediate SRF activ
- c-JUN: symbol JUN; levels 0-1. HGNC=6204  Reviews: Macián, Oncogene, 2001 (doi:10.1038/sj.onc.1204386): NFAT and AP-1 activation.  Dong, Annual Review of Immunology, 2002 (doi:10.1146/annurev.immunol.20.091301.131133): MAP kinases in immune response.  Smith-Garvin, Annual Review of Immunology, 2009 (doi:10.1146/annurev.immunol.021908.132706): TCR signaling and activation.  Meng, Protein and Cell, 2011 (doi:10.1007/s13238-011-1113-3):Review of cJun.  Papers. Gotschel, Experimental Cell Research, 2008 (doi:10.1016/j.yexcr.2007.12.015):GSK3b regulates inhibitoon  b-Catenin, AP-1 and CREB. - In mouse hepatocytes.
- ERK1/2 or MAPK1/3: symbol ERK; levels 0-1. HGNC:6877 HGNC:6871  Reviews: Kane, Current Opinion in Immunology, 2000 (doi:10.1016/S0952-7915(00)00083-2): TCR signaling review.  Rincón, Oncogene, 2001 (doi: 10.1038/sj.onc.1204382): MAP kinases in T cell activation.  Dong, Annual Review of Immunology, 2002 (doi:10.1146/annurev.immunol.20.091301.131133): MAP kinases in immune response.  Isakov, Annual Reviews. Immunology, 2002 (doi:10.1146/annurev.immunol.20.120701.074321): PKC theta in TCR/CD28 signaling.  Tybulewicz, Current Opinion in Immunology, 2005 (doi:10.1016/j.coi.2005.04.003): Review on VAV proteins. Indirect role in ERK activatio
- JNK1/2 or MAPK8/9: symbol JNK; levels 0-1. HGNC:20184 HGNC:6886  Reviews: Rincón, Oncogene, 2001 (doi: 10.1038/sj.onc.1204382): MAP kinases in T cell activation.  Dong, Annual Review of Immunology, 2002 (doi:10.1146/annurev.immunol.20.091301.131133): MAP kinases in immune response.  Cuenda, The International Journal of Biochemistry and Cell Biology, 2002 (PMID:10785355): MKK4 activates JNK.  Symons, TRENDs in Immunology, 2006 (doi:10.1016/j.it.2005.11.007): MLK3 promotes JNK activation in Jurka T cells.  Riha, Self/nonself, 2010 (doi:10.4161/self.1.3.12968): CD28 co-signaling. Indirect.  Meng, Protein and Cell, 2011 (doi:10.1007/s13238
- MAPK14: symbol P38a; levels 0-1. HGNC:6876  Reviews: Kane, Current Opinion in Immunology, 2000 (doi:10.1016/S0952-7915(00)00083-2): TCR signaling review.  Dong, Annual Review of Immunology, 2002 (doi:10.1146/annurev.immunol.20.091301.131133): MAP kinases in immune response.  Rudd, Nature Immunoogy, 2005 (doi:10.1038/ni0405-368): Pathways of P38a activation in T cells.  Symons, TRENDs in Immunology, 2006 (10.1016/j.it.2005.11.007): MLK3 promotes JNK activation in Jurka T cells.  Papers: Salojin, Journal of Immunology, 1999 (PMID: 10395678): TCR and CD28 are coupled through Zap70 to the activation of Vav-Rac1-p38 pathway.  - In
- P65/p50 dimer: symbol NFkB; levels 0-1. HGNC:9955 (RELA) HGNC:7794 (NFkB1)  Reviews:  Coudronniere, PNAS, 2000 (10.1073/pnas.060028097): TCR/CD28 activate NFkB through PKC theta  Isakov, Annual Reviews. Immunology, 2002 (doi:10.1146/annurev.immunol.20.120701.074321): PKC theta in TCR/CD28 signaling.  Schulze-Luehrmann, Immunity, 2006 (doi:10.1016/j.immuni.2006.10.010): TCR signaling to NFkB.  Smith-Garvin, Annual Review of Immunology, 2009 (doi:10.1146/annurev.immunol.021908.132706): TCR signaling and activation.  Riha, Self/nonself, 2010 (doi:10.4161/self.1.3.12968): CD28 co-signaling.  Papers: Bauer, The Journal of Biological Chem
- cJUN/cFOS: symbol AP1; levels 0-1. HGNC=6204 HGNC=3796  Reviews: Macián, Oncogene, 2001 (doi:10.1038/sj.onc.1204386): NFAT and AP-1 activation.  Saibil, Current Opinion in Immunology, 2007 (10.1016/j.coi.2007.08.005): Anergy and Cell Cycle.  Zheng, EMBO Reports, 2008 (doi:10.1038/sj.embor.7401138): Anergy in T cells.  Meng, Protein and Cell, 2011 (doi:10.1007/s13238-011-1113-3):Review of cJun.  Papers: Yeh, Molecular and Cellular Biology, 2001 (doi:10.1128/MCB.21.14.4515-4527.2001): CREB and AP-1 promote IL-2 expression. - In Jurkat T-cell clone JH6.2 and the CD28-deficient Jurkat cell clone JF3 , and in human primary T Cells.
- NFAT1_NFAT2: symbol NFAT; levels 0-1. HGNC:7776 (NFAT1) HGNC:7775 (NFAT2)  Reviews: Macián, Oncogene, 2001 (doi:10.1038/sj.onc.1204386): NFAT and AP-1 activation.  Hogan, Genes and Development, 2003 (doi:10.1101/gad.1102703.GENES): Calcineurin/NFAT pathway.  Saibil, Current Opinion in Immunology, 2007 (10.1016/j.coi.2007.08.005): Anergy and Cell Cycle.  Zheng, EMBO Reports, 2008 (doi:10.1038/sj.embor.7401138): Anergy in T cells.  Smith-Garvin, Annual Review of Immunology, 2009 (doi:10.1146/annurev.immunol.021908.132706): TCR signaling and activation.  Gachet, General physiology and biophysics, 2009 (PMID: 20093726): Calcineuron/NF
- CREB1: levels 0-1. HGNC:2345  Reviews: Mayr, Nature Reviews. Molecular Cell Biology, 2001 (doi:10.1038/35085068): Review on CREB.  Hemmings, Cold Spring Harbor Perspectives in Biology, 2012 (doi:10.1101/cshperspect.a011189): PI3K pathway.  Papers: Yeh, Molecular and Cellular Biology, 2001 (doi:10.1128/MCB.21.14.4515-4527.2001): CREB and AP-1 promote IL-2 expression. - In Jurkat T-cell clone JH6.2 and the CD28-deficient Jurkat cell clone JF3 , and in human primary T Cells.  Yu, The Journal of Immunology, 2001 (doi:10.4049/jimmunol.166.1.284): CREB activation by TCR/CD28 signals. - In EL4 T lymphoma cells.  Applem
- beta-catenin: symbol CTNNB1; levels 0-1. HGNC:2514  Reviews: Yu, Immunological Research, 2010 (doi:10.1007/s12026-009-8137-2): b-Catenin in t cell function.  Papers: Gotschel, Experimental Cell Research, 2008 (doi:10.1016/j.yexcr.2007.12.015):GSK3b regulates inhibitoon  b-Catenin, AP-1 and CREB. - In mouse hepatocytes.
- SRF: levels 0-1. HGNC:11291  Papers: Tartare-Deckert, Journal of Biological Chemistry, 2001 (doi:10.1074/jbc.M010588200): Vav2 and Vav1 activate c-Fos Serum Response Element. - In Simian virus 40 T antigen-transfected human leukemic Jurkat T cells (Jurkat-TAg) and Jurkat clone JE6.1.  Charvet, The Journal of Biological Chemistry, 2002 (doi:10.1074/jbc.M111627200): VAV1 and VAV2 mediate SRF activation and c-FOS expresion through RAC1/CDC42 pathways. - In Jurkat T cells (clone JE6.1), and simian virus 40 T antigen-transfected human leukemic Jurkat T cells (Jurkat-TAg).
- Remodeling of actin cytoskeleton.: symbol ActinRem; levels 0-1. Reviews: Tybulewicz, Current Opinion in Immunology, 2005 (doi:10.1016/j.coi.2005.04.003): Review on VAV proteins.   Gu, Immunological Reviews, 2009 (doi:10.1111/j.1600-065X.2008.00751.x): Review on Abl.  Smith-Garvin, Annual Review of Immunology, 2009 (doi:10.1146/annurev.immunol.021908.132706): TCR signaling and activation.  Matalon, Immunological Reviews, 2013 (doi:10.1111/imr.12112): Actin remodeling  Papers: Kaga, Journal of Immunology, 1998: Rac1 in the rearrangement of Cytoskeleton. - In mouse T cell line EL4.  Kim, Nature, 2000 (doi:10.1038/35004513): Regulations of WASp activation. - P
- PICytokines: levels 0-1. Reviews. Kovalovsky, Journal of Neuroimmunology, 2000 (doi:10.1016/S0165-5728(00)00298-8): Th1 and th2 Cytokines.  Macián, Oncogene, 2001 (doi:10.1038/sj.onc.1204386): NFAT and AP-1 activation.  Hermann-Kleiter, BLOOD, 2010 (doi:10.1182/blood-2009-10-233585.): NFAT medaited cytokine expression.
- AICytokines: levels 0-1. Reviews: Kovalovsky, Journal of Neuroimmunology, 2000 (doi:10.1016/S0165-5728(00)00298-8): Th1 and th2 Cytokines.  Macián, Oncogene, 2001 (doi:10.1038/sj.onc.1204386): NFAT and AP-1 activation.  Baine, Immunological Reviews, 2009 (doi:10.1111/j.1600-065X.2009.00817.x): NFAT induces anti-inflammatory cytokins.  Hermann-Kleiter, BLOOD, 2010 (doi:10.1182/blood-2009-10-233585.): NFAT medaited cytokine expression.  Papers: Rincón, Molecular and Cellular Biology, 1997 (PMID:032280): NFAT induce Th2 differentiation. - In T cells from lymph nodes of NFAT-Luc transgenic mice.
- Cell Cycle Progression: symbol CellCycleProg; levels 0-1. Reviews: Bauer, Molecular Immunology, 2002 (10.1016/S0161-5890(02)00011-1): PKC and Akt are partners in TCR/CD28 signaling.  Okkenhaug, Biochemical Society Transactions, 2004: PI3K role in T cell activation.  Saibil, Current Opinion in Immunology, 2007 (10.1016/j.coi.2007.08.005): Anergy and Cell Cycle.  Smith-Garvin, Annual Review of Immunology, 2009 (doi:10.1146/annurev.immunol.021908.132706): TCR signaling and activation.  Meng, Protein and Cell, 2011 (doi:10.1007/s13238-011-1113-3):Review of cJun.  Newton, Frontiers in Immunology, 2012 (10.3389/fimmu.2012.00151): PTEN in T cells.  Chen, Na
- Survival: levels 0-1. Reviews: Bauer, Molecular Immunology, 2002 (doi:10.1016/S0161-5890(02)00011-1): PKC and Akt are partners in TCR/CD28 signaling.  Okkenhaug, Biochemical Society Transactions, 2004 (doi:10.1042/): PI3K role in T cell activation.  Takada, Nature Reviews. Immunology, 2009 (doi:10.1038/nri2657): T cell homeostasis.  Riha, Self/nonself, 2010 (doi:10.4161/self.1.3.12968): CD28 co-signaling.  Meng, Protein and Cell, 2011 (doi:10.1007/s13238-011-1113-3):Review of cJun.  Hemmings, Cold Spring Harbor Perspectives in Biology, 2012 (doi:10.1101/cshperspect.a011189): PI3K pathway.  Newton, Frontiers in Immu
- Anergy: levels 0-1. Reviews: Macián, Oncogene, 2001 (doi:10.1038/sj.onc.1204386): NFAT and AP-1 activation.  Saibil, Current Opinion in Immunology, 2007 (10.1016/j.coi.2007.08.005): Anergy and Cell Cycle.  Zheng, EMBO Reports, 2008 (doi:10.1038/sj.embor.7401138): Anergy in T cells.  Baine, Immunological Reviews, 2009 (doi:10.1111/j.1600-065X.2009.00817.x): NFAT induces anti-inflammatory cytokins.
- ABL: symbol ABL1; levels 0-1. HGNC:76  Reviews: Wang, Current Biology, 2004 (doi:10.1016/j.cub.2004.07.012): Review on Abl.  Gu, Immunological Reviews, 2009 (doi:10.1111/j.1600-065X.2008.00751.x): Review on Abl.  Papers: Zipfel, Current Biology, 2004 (doi:10.1016/j.cub.2004.07.021): Abl phosphorylates ZAP70. - In murine splenic T cells and Jurkat T cells.  Huang, BLOOD, 2008 (doi:10.1182/blood-2007-10-118232): Abl role in actin remodeling. -  In Jurkat T cells and mouse primary CD4 T cells.
- STD: symbol ZAP70; levels 0-1. HGNC:12858  Reviews: Kane, Current Opinion in Immunology, 2000 (doi:10.1016/S0952-7915(00)00083-2): TCR signaling review.  August, The Journal Of Biochemistry And Celullar Biology, 2002 (doi:10.1016/S1357-2725(02)00068-7): Lck phosphorylates and activates ZAP70, Itk and Rlk. Zap70 phosphorylates LAT and SLP76. Itk and Rlk phosphorylate PLCg.  Saito, Immunological Reviews, 2003 (PMID:12670402): Negatve feedback of T cell activation.  Huang, Journal of Biological Chemistry, 2004 (doi:10.1074/jbc.R400012200): Review on TCR signaling.  Smith-Garvin, Annual Review of Immunology, 2009 (doi:10.1146/a
- LAT: levels 0-1. HGNC:18874  Reviews: Leo, Current Opinion In Immunology, 2002 (doi:10.1172/JCI200214942): Grb2-Sos complex is recruited to phosphorylated LAT.  Huang, Journal Of Biological Chemistry, 2004 (doi:10.1074/jbc.R400012200): Review on TCR signaling.  Smith-Garvin, Annual Review of Immunology, 2009 (doi:10.1146/annurev.immunol.021908.132706): TCR signaling and activation.  Readinger, Immunological Reviews, 2009 (doi:10.1111/j.1600-065X.2008.00757.x): Review on Tec kinases.  Brownlie, Nature Reviews. Immunology, 2013 (doi:10.1038/nri3403): Review on TCR signaling.  Bartelt, Wiley interdisciplinary rev
- SLP-76: symbol LCP2; levels 0-1. HGNC:6529  Reviews: Schaefer, Current Opinion In Immunology, 2000 (doi:10.1016/S0952-7915(00)00088-1): ZAP70 mediates SLP76 phosphorylation.  Leo, Current Opinion In Immunology, 2002 (doi:10.1172/JCI200214942): LCP2 (SLP76) is recruited to LAT through GADS(GRAP2), where it is phosphorylated.  Huang, Journal Of Biological Chemistry, 2004 (doi:10.1074/jbc.R400012200): Review on TCR signaling.  Qi, Science's STKE : signal transduction knowledge environment, 2007 (doi:10.1126/stke.3962007pe39): On SLP-76 - ITK interaction.  Felices, Advances In Immunology, 2007 (doi:10.1016/S0065-2776(06)93004-1):
- CSK: levels 0-1. HGNC:2444  Reviews: Torgersen, The Journal of Biological Chemistry, 2001 (10.1074/jbc.C100014200): PAG regulates CSK during TCR signaling.  Davidson, Mollecular And Cellular Biology, 2003 (10.1128/MCB.23.6.2017): PAG interacts with Csk to inhibit Lck activation. TCR ligation induces the disociation of PAG-Csk interaction and promotes T cell activation.  Huang, Journal Of Biological Chemistry, 2004 (10.1074/jbc.R400012200): Review on TCR signaling.  Salmond, Immunological Reviews, 2009 (10.1111/j.1600-065X.2008.00745.x): LCK and FYN function in TCR signaling to activate T Cells.  Papers: Schoen
- DAG: levels 0-1. Reviews: Kim, Experimental and Molecular Medicine, 2000 (doi:10.1038/emm.2000.18): PLCg mechanism of action.  Leo, Current Opinion In Immunology, 2002 (doi:10.1172/JCI200214942): DAG is necessary for PKCth(PRKCQ) activation.  Saibil, Current Opinion in Immunology, 2007 (doi:10.1016/j.coi.2007.08.005): Anergy and Cell Cycle.  Smith-Garvin, Annual Review of Immunology, 2009 (doi:10.1146/annurev.immunol.021908.132706): TCR signaling and activation.  Stone, Genes and Cancer, 2011 (doi:10.1177/1947601911408082): RASGRP1 activation.  Brownlie, Nature Reviews. Immunology, 2013 (doi:10.1038/nri3403):
- DGKz_DGKa: symbol DGKZ; levels 0-1. HGNC:2857 HGNC:2849  Reviews: Saibil, Current Opinion in Immunology, 2007 (doi:10.1016/j.coi.2007.08.005): Anergy and Cell Cycle.  Stone, Genes and Cancer, 2011 (doi:10.1177/1947601911408082): RASGRP1 activation.  Riese, Frontiers in Cell and Developmental Biology, 2016 (doi:10.3389/fcell.2016.00108): DGKs  Krishna, Frontiers in Immunology, 2013 (doi:10.3389/fimmu.2013.00178): DGKs
- Glk: symbol MAP4K3; levels 0-1. HGNC:6865  Reviews: Isakov, Frontiers In Immunology, 2012 (doi:10.3389/fimmu.2012.00273): Signals from CD28 to PKC theta.  Chuang, Advances in Immunology, 2015 (doi:10.1016/bs.ai.2015.09.006): MAP4Ks in Immunity.  Papers: Chuang, Nature Immunology, 2011 (doi:10.1038/ni.2121): GLK activates PKC theta (pThr538) directly to induce NFkB activation. -  In Jurkat T cells.
- PRKCQ: symbol PKCtheta; levels 0-1. HGNC:9410  Reviews: Coudronniere, PNAS, 2000 (doi:10.1073/pnas.060028097): TCR/CD28 activate NFkB through PKC theta  Isakov, Annual Reviews. Immunology, 2002 (doi:10.1146/annurev.immunol.20.120701.074321): PKC theta in TCR/CD28 signaling.  Huang, Journal Of Biological Chemistry, 2004 (doi:10.1074/jbc.R400012200): Review on TCR signaling.  Schulze-Luehrmann, Immunity, 2006 (doi:10.1016/j.immuni.2006.10.010): TCR signaling to NFkB.  Miller, Immunological Research, 2009 (doi:10.1007/s12026-009-8097-6): CD28 mediates PKCth recruitment to the immunological synapse.  Smith-Garvin, Annual Review of I
- KIAA0571: symbol GAB2; levels 0-1. HGNC:14458  Reviews: Saito, Immunological Reviews, 2003 (PMID:12670402): Negatve feedback of T cell activation.  Bartelt, Wiley interdisciplinary reviews. Systems biology and medicine, 2013 (doi:10.1002/wsbm.1194): LAT integrate signals from TCR.  Papers: Yamasaki, Journal of Biological Chemistry, 2001 (doi:10.1074/jbc.M105384200): GAB2 recruitment and activation. - In T cell lines: 21-1-8, Jurkat and 2B4.   Yamasaki, Mollecular And Cellular Biology, 2003 (doi:10.1128/MCB.23.7.2515): GAB2 interacts with GRAP2 and GRB2 for inhibiting TCR signals. - Jurkat T, Jurkat J.EcoR cells, LAT-deficient J
- GADS: symbol GRAP2; levels 0-1. HGNC:4563  Reviews: Leo, Current Opinion In Immunology, 2002 (doi:10.1172/JCI200214942): LCP2(SLP76) is recruited to LAT through GADS(GRAP2), where it is phosphorylated.  Smith-Garvin, Annual Review of Immunology, 2009 (doi:10.1146/annurev.immunol.021908.132706): TCR signaling and activation.  Bartelt, Wiley interdisciplinary reviews. Systems biology and medicine, 2013 (doi:10.1002/wsbm.1194): LAT integrate signals from TCR.  Roncagalli, Nature Immunology, 2014 (10.1038/ni.2843): GADS interacts constitutively with SLP76.   Malissen, Nature Immunology, 2014 (doi:10.1038/ni.2959): LAT signalosom
- GAP: symbol RASA1; levels 0-1. HGNC:9871
- VAV1: levels 0-1. HGNC:12657  Reviews: Leo, Current Opinion In Immunology, 2002 (doi:10.1172/JCI200214942): Grb2-Sos complex is recruited to phosphorylated LAT.  Tybulewicz, Current Opinion in Immunology, 2005 (doi:10.1016/j.coi.2005.04.003): Review on VAV proteins.   Smith-Garvin, Annual Review of Immunology, 2009 (doi:10.1146/annurev.immunol.021908.132706): TCR signaling and activation.  Riha, Self/nonself, 2010 (doi:10.4161/self.1.3.12968): CD28 co-signaling.  Kannan, The International Journal of Biochemistry and Cell Biology, 2012 (doi:10.1016/j.biocel.2012.08.023): TCR signaling review.  Brownlie, Nature R
- VAV2: levels 0-1. HGNC:12658  Papers: Tartare-Deckert, Journal of Biological Chemistry, 2001 (doi:10.1074/jbc.M010588200): Vav2 and Vav1 activate c-Fos Serum Response Element. - In Simian virus 40 T antigen-transfected human leukemic Jurkat T cells (Jurkat-TAg) and Jurkat clone JE6.1.  Charvet, The Journal of Biological Chemistry, 2002 (doi:10.1074/jbc.M111627200): VAV1 and VAV2 mediate SRF activation and c-FOS expresion through RAC1/CDC42 pathways. - In Jurkat T cells (clone JE6.1), and simian virus 40 T antigen-transfected human leukemic Jurkat T cells (Jurkat-TAg).  Foucault, BLOOD,2005 (doi:10.1182/blood-20
- ASH: symbol GRB2; levels 0-1. HGNC:4566  Reviews: Zhang, The Journal of Biological Chemistry, 2000 (doi:10.1074/jbc.M000404200): GRB2, GADS y PLC gamma 1 are recruited to phosphorylated LAT.  Leo, Current Opinion In Immunology, 2002 (doi:10.1172/JCI200214942): Grb2-Sos complex is recruited to phosphorylated LAT.  Smith-Garvin, Annual Review of Immunology, 2009 (doi:10.1146/annurev.immunol.021908.132706): TCR signaling and activation.  Riha, Self/nonself, 2010 (doi:10.4161/self.1.3.12968): CD28 co-signaling.  Bartelt, Wiley interdisciplinary reviews. Systems biology and medicine, 2013 (doi:10.1002/wsbm.1194): LAT integrate
- SOS1: symbol SOS; levels 0-1. HGNC:11187  Reviews: Leo, Current Opinion In Immunology, 2002 (doi:10.1172/JCI200214942): Grb2-Sos complex is recruited to phosphorylated LAT.  Smith-Garvin, Annual Review of Immunology, 2009 (doi:10.1146/annurev.immunol.021908.132706): TCR signaling and activation.  Riha, Self/nonself, 2010 (doi:10.4161/self.1.3.12968): CD28 co-signaling.  Bartelt, Wiley interdisciplinary reviews. Systems biology and medicine, 2013 (doi:10.1002/wsbm.1194): LAT integrate signals from TCR.  Jun, Frontiers in Immunology, 2013 (doi:10.3389/fimmu.2013.002399): Regulation of Ras activation.  Bagalopalan, Journal of
- GSK3b: levels 0-1. HGNC:4617  Reviews: Smith-Garvin, Annual Review of Immunology, 2009 (doi:10.1146/annurev.immunol.021908.132706): TCR signaling and activation.  Riha, Self/nonself, 2010 (doi:10.4161/self.1.3.12968): CD28 co-signaling.  Hemmings, Cold Spring Harbor Perspectives in Biology, 2012 (doi:10.1101/cshperspect.a011189): PI3K pathway.  Newton, Frontiers in Immunology, 2012 (doi:10.3389/fimmu.2012.00151): PTEN in T cells.  Okkenhaug, Annual Reviews. Immunology, 2013 (doi:10.1146/annurev-immunol-032712-095946): Signaling by PI3K.  Hermida, Advances in Biological Regulation, 2017 (doi:10.1016/j.jbior.2017.
- HPK1: symbol MAP4K1; levels 0-1. HGNC:6863  Reviews: Chuang, Advances in Immunology, 2015 (doi:10.1016/bs.ai.2015.09.006): MAP4Ks in Immunity.
- GADD45A: levels 0-1. HGNC:4095  Reviews: Rudd, Nature Immunoogy, 2005 (doi:10.1038/ni0405-368): Pathways of P38a activation in T cells.  Papers: Salvador, Nature Immunology, 2005 (doi:10.1038/ni1176): P38 pathway mediated by ZAP70. - In murine CD4 and CD8 T cells.
- IkBa: symbol NFKBIA; levels 0-1. HGNC:7797  Reviews: Isakov, Annual Reviews. Immunology, 2002 (doi:10.1146/annurev.immunol.20.120701.074321): PKC theta in TCR/CD28 signaling.  Schulze-Luehrmann, Immunity, 2006 (doi:10.1016/j.immuni.2006.10.010): TCR signaling to NFkB.  Smith-Garvin, Annual Review of Immunology, 2009 (doi:10.1146/annurev.immunol.021908.132706): TCR signaling and activation.  Riha, Self/nonself, 2010 (doi:10.4161/self.1.3.12968): CD28 co-signaling.  Papers: Bauer, The Journal of Biological Chemistry, 2001 (doi:10.1074/jbc.M103098200): Akt and PKCtheta activation of NFkB. - In transfected Jurkat T cells.

This is TCR_17Jul2018_Annotated (GINsim logical model, repository sybila/biodivine-boolean-models). (part 1 of 3)